Reaction: hexadecanoyl-CoA (MNXM1106160) + 1,2-Diacyl-sn-glycerol (1-hexadecanoyl,2-(9Z)-octadecenoyl, 16:0/18:1(9Z)) (MNXM145574) = 1,3-dihexadecanoyl-2-(9Z-octadecenoyl)glycerol (MNXM133744) + CoA (MNXM727276)
Not balanced or not checked.
Compounds:
- hexadecanoyl-CoA (MNXM1106160; chebi:57379), C37H62N7O17P3S, charge -4, SMILES CCCCCCCCCCCCCCCC(=O)SCCNC(=O)CCNC(=O)[C@H](O)C(C)(C)COP(=O)([O-])OP(=O)([O-])OC[C@H]1O[C@@H](N2C=NC3=C2N=CN=C3N)[C@H](O)[C@@H]1OP(=O)([O-])[O-]
- 1,2-Diacyl-sn-glycerol (1-hexadecanoyl,2-(9Z)-octadecenoyl, 16:0/18:1(9Z)) (MNXM145574; biggM:12dgr1601819Z)
- 1,3-dihexadecanoyl-2-(9Z-octadecenoyl)glycerol (MNXM133744; chebi:75688), C53H100O6, charge 0, SMILES CCCCCCCC/C=C\CCCCCCCC(=O)OC(COC(=O)CCCCCCCCCCCCCCC)COC(=O)CCCCCCCCCCCCCCC
- CoA (MNXM727276; chebi:57287), C21H32N7O16P3S, charge -4, SMILES CC(C)(COP(=O)([O-])OP(=O)([O-])OC[C@H]1O[C@@H](N2C=NC3=C2N=CN=C3N)[C@H](O)[C@@H]1OP(=O)([O-])[O-])[C@@H](O)C(=O)NCCC(=O)NCCS

The same reaction in each source database:
- BiGG: Coenzyme A + Triacylglycerol (16:0/18:1(9Z)/16:0) = Palmitoyl-CoA (n-C16:0CoA) + 1,2-Diacyl-sn-glycerol (1-hexadecanoyl,2-(9Z)-octadecenoyl, 16:0/18:1(9Z))
- ModelSEED: Palmitoyl-CoA + 1,2-Diacyl-sn-glycerol (1-hexadecanoyl,2-(9Z)-octadecenoyl, 16:0/18:1(9Z)) = CoA + Triacylglycerol (16:0/18:1(9Z)/16:0)

Names: Acyl-CoA: diacylglycerol acyltransferase (16:0); acyl-CoA: diacylglycerol acyltransferase (16:0); R_ACOADAGAT1601819Z160

Source identifiers: BiGG ACOADAGAT1601819Z160, ModelSEED rxn34805
MetaNetX MNXR190545
